Compound: 5alpha-Androstane-2beta-fluoro-17beta-ol-3-one acetate
KEGG compound C14889
Also called: (2beta,5alpha,17beta)-17-(Acetyloxy)-2-fluoro-androstan-3-one

## Properties
Formula: C21H31FO3
Exact mass: 350.2257
Mol weight: 350.47

## Cross-references
PubChem: 17395887
ChEBI: 79416
J-GLOBAL: J2.790.338J
